Organism: Homo sapiens
Location: Mitochondrion matrix
General function: Involved in ATP binding
Specific function: Accessory subunit of the mitochondrial membrane respiratory chain NADH dehydrogenase (Complex I), that is believed not to be involved in catalysis. Complex I functions in the transfer of electrons from NADH to the respiratory chain. The immediate electron acceptor for the enzyme is believed to be ubiquinone
Domains: dNK (PF01712)

## Associated metabolites
FAD; NADH; Sulfide; Fe2+; NAD; QH2; Ubiquinone-1; Ubiquinone-2

## Gene Ontology
Function: binding; phosphotransferase activity, alcohol group as acceptor; atp binding; adenyl ribonucleotide binding; adenyl nucleotide binding; purine nucleoside binding; nucleoside binding; transferase activity, transferring phosphorus-containing groups; transferase activity; catalytic activity
Process: nucleobase, nucleoside, nucleotide and nucleic acid metabolic process; cellular nitrogen compound metabolic process; nitrogen compound metabolic process; metabolic process

## References
PMID 15489334, PMID 9878551, PMID 12611891

Protein: NADH dehydrogenase [ubiquinone] 1 alpha subcomplex subunit 10, mitochondrial (gene NDUFA10, UniProt O95299, HMDBP00144, locus 2q37.3); also called CI-42kD, Complex I-42kD, NADH-ubiquinone oxidoreductase 42 kDa subunit